evodiamine
Sus scrofa, Comparative Toxicogenomics Database, MeSH C049639

Evodiamine results in increased expression of mRNA:
- CASP1, NFE2L2, NLRP3 (PMID 39305878)

Evodiamine results in decreased expression of protein:
- CHUK, KEAP1 (PMID 39305878)

Evodiamine results in increased activity of protein:
- CAT (PMID 39305878)

Evodiamine results in decreased expression of mRNA:
- IL1B (PMID 39305878)

Evodiamine results in decreased phosphorylation of protein:
- RELA (PMID 39305878)

Interactions in context:
- 2-(1,3-benzodioxol-5-yl)-N-(5-methyl-4-(1-(2-methylbenzoyl)-2,3-dihydroindol-5-yl)-1,3-thiazol-2-yl)acetamide inhibits the reaction [evodiamine inhibits the reaction [T-2 Toxin results in increased expression of CASP1 protein]] (PMID 39305878)
- evodiamine inhibits the reaction [T-2 Toxin results in increased expression of CASP1 mRNA] (PMID 39305878)
- evodiamine inhibits the reaction [T-2 Toxin results in increased expression of CASP1 protein] (PMID 39305878)
- evodiamine inhibits the reaction [T-2 Toxin results in decreased activity of CAT protein] (PMID 39305878)
- evodiamine inhibits the reaction [T-2 Toxin results in increased expression of CHUK protein] (PMID 39305878)
- 2-(1,3-benzodioxol-5-yl)-N-(5-methyl-4-(1-(2-methylbenzoyl)-2,3-dihydroindol-5-yl)-1,3-thiazol-2-yl)acetamide inhibits the reaction [evodiamine inhibits the reaction [T-2 Toxin results in decreased expression of CLDN1 protein]] (PMID 39305878)
- evodiamine inhibits the reaction [T-2 Toxin results in decreased expression of CLDN1 mRNA] (PMID 39305878)
- evodiamine inhibits the reaction [T-2 Toxin results in decreased expression of CLDN1 protein] (PMID 39305878)
- 2-(1,3-benzodioxol-5-yl)-N-(5-methyl-4-(1-(2-methylbenzoyl)-2,3-dihydroindol-5-yl)-1,3-thiazol-2-yl)acetamide inhibits the reaction [evodiamine inhibits the reaction [T-2 Toxin results in increased expression of GSDMD protein]] (PMID 39305878)
- evodiamine inhibits the reaction [T-2 Toxin results in increased expression of GSDMD protein] (PMID 39305878)
- evodiamine inhibits the reaction [T-2 Toxin results in increased expression of IL18 mRNA] (PMID 39305878)
- evodiamine inhibits the reaction [T-2 Toxin results in increased expression of IL18 protein] (PMID 39305878)
- evodiamine inhibits the reaction [T-2 Toxin results in increased expression of IL1B mRNA] (PMID 39305878)
- evodiamine inhibits the reaction [T-2 Toxin results in increased expression of IL1B protein] (PMID 39305878)
- 2-(1,3-benzodioxol-5-yl)-N-(5-methyl-4-(1-(2-methylbenzoyl)-2,3-dihydroindol-5-yl)-1,3-thiazol-2-yl)acetamide inhibits the reaction [evodiamine inhibits the reaction [T-2 Toxin results in decreased expression of KEAP1 protein]] (PMID 39305878)
- evodiamine inhibits the reaction [T-2 Toxin results in decreased expression of KEAP1 protein] (PMID 39305878)
- 2-(1,3-benzodioxol-5-yl)-N-(5-methyl-4-(1-(2-methylbenzoyl)-2,3-dihydroindol-5-yl)-1,3-thiazol-2-yl)acetamide affects the reaction [evodiamine affects the reaction [T-2 Toxin affects the localization of NFE2L2 protein]] (PMID 39305878)
- evodiamine affects the reaction [T-2 Toxin affects the localization of NFE2L2 protein] (PMID 39305878)
- evodiamine inhibits the reaction [T-2 Toxin results in decreased expression of NFE2L2 mRNA] (PMID 39305878)
- 2-(1,3-benzodioxol-5-yl)-N-(5-methyl-4-(1-(2-methylbenzoyl)-2,3-dihydroindol-5-yl)-1,3-thiazol-2-yl)acetamide inhibits the reaction [evodiamine inhibits the reaction [T-2 Toxin results in increased expression of NLRP3 protein]] (PMID 39305878)
- evodiamine inhibits the reaction [T-2 Toxin results in increased expression of NLRP3 mRNA] (PMID 39305878)
- evodiamine inhibits the reaction [T-2 Toxin results in increased expression of NLRP3 protein] (PMID 39305878)
- 2-(1,3-benzodioxol-5-yl)-N-(5-methyl-4-(1-(2-methylbenzoyl)-2,3-dihydroindol-5-yl)-1,3-thiazol-2-yl)acetamide inhibits the reaction [evodiamine inhibits the reaction [T-2 Toxin results in decreased expression of OCLN protein]] (PMID 39305878)
- evodiamine inhibits the reaction [T-2 Toxin results in decreased expression of OCLN mRNA] (PMID 39305878)
- evodiamine inhibits the reaction [T-2 Toxin results in decreased expression of OCLN protein] (PMID 39305878)
- evodiamine inhibits the reaction [T-2 Toxin results in increased expression of PYCARD mRNA] (PMID 39305878)
- evodiamine inhibits the reaction [T-2 Toxin results in increased expression of PYCARD protein] (PMID 39305878)
- 2-(1,3-benzodioxol-5-yl)-N-(5-methyl-4-(1-(2-methylbenzoyl)-2,3-dihydroindol-5-yl)-1,3-thiazol-2-yl)acetamide affects the reaction [evodiamine affects the reaction [T-2 Toxin affects the localization of RELA protein]] (PMID 39305878)
- 2-(1,3-benzodioxol-5-yl)-N-(5-methyl-4-(1-(2-methylbenzoyl)-2,3-dihydroindol-5-yl)-1,3-thiazol-2-yl)acetamide inhibits the reaction [evodiamine inhibits the reaction [T-2 Toxin results in increased phosphorylation of RELA protein]] (PMID 39305878)
- evodiamine affects the reaction [T-2 Toxin affects the localization of RELA protein] (PMID 39305878)
- evodiamine inhibits the reaction [T-2 Toxin results in increased expression of RELA mRNA] (PMID 39305878)
- evodiamine inhibits the reaction [T-2 Toxin results in increased phosphorylation of RELA protein] (PMID 39305878)
- 2-(1,3-benzodioxol-5-yl)-N-(5-methyl-4-(1-(2-methylbenzoyl)-2,3-dihydroindol-5-yl)-1,3-thiazol-2-yl)acetamide inhibits the reaction [evodiamine inhibits the reaction [T-2 Toxin results in decreased expression of TJP1 protein]] (PMID 39305878)
- evodiamine inhibits the reaction [T-2 Toxin results in decreased expression of TJP1 mRNA] (PMID 39305878)
- evodiamine inhibits the reaction [T-2 Toxin results in decreased expression of TJP1 protein] (PMID 39305878)

Effects on cell and tissue processes:
- evodiamine inhibits the reaction [T-2 Toxin results in decreased cellular metabolic process], in Jejunum, Cell Line (PMID 39305878)
- evodiamine inhibits the reaction [T-2 Toxin results in increased lactate dehydrogenase activity], in Jejunum, Cell Line (PMID 39305878)
- evodiamine inhibits the reaction [[T-2 Toxin results in increased lipid oxidation] which results in increased abundance of Malondialdehyde], in Jejunum, Cell Line (PMID 39305878)
- 2-(1,3-benzodioxol-5-yl)-N-(5-methyl-4-(1-(2-methylbenzoyl)-2,3-dihydroindol-5-yl)-1,3-thiazol-2-yl)acetamide inhibits the reaction [evodiamine inhibits the reaction [[T-2 Toxin results in increased reactive oxygen species metabolic process] which results in increased abundance of Reactive Oxygen Species]], in Jejunum, Cell Line, Intracellular Space (PMID 39305878)
- evodiamine inhibits the reaction [[T-2 Toxin results in increased reactive oxygen species metabolic process] which results in increased abundance of Reactive Oxygen Species], in Jejunum, Cell Line, Intracellular Space (PMID 39305878)
- evodiamine inhibits the reaction [T-2 Toxin results in decreased superoxide dismutase activity], in Jejunum, Cell Line (PMID 39305878)
- evodiamine results in increased superoxide dismutase activity, in Jejunum, Cell Line (PMID 39305878)
